EIF3H: pathway-derived functional interactions
Reactome functional interaction network. Organism: Homo sapiens.

- EIF3H is acted on by [activation, shared input] EIF5.
- EIF3H is functionally linked, without direction, to [same complex, shared input] EIF1AX, EIF2S1, EIF2S2, EIF2S3, EIF4A1, EIF4A2, EIF4B, EIF4E, EIF4G1, EIF4H, FAU, PABPC1, RPL13A, RPS10, RPS11, RPS12, RPS13, RPS14, RPS15, RPS15A, RPS16, RPS17, RPS18, RPS19, RPS2, RPS20, RPS21, RPS23, RPS24, RPS25, RPS26, RPS27, RPS27A, RPS28, RPS29, RPS3, RPS3A, RPS4X, RPS4Y1, RPS5, RPS6, RPS7, RPS8, RPS9, RPSA.
- EIF3H is functionally linked, without direction, to [same complex] EIF3A, EIF3B, EIF3C, EIF3D, EIF3E, EIF3F, EIF3G, EIF3I, EIF3J, EIF3K, EIF3L, EIF3M.